A biochemical reaction

Equation
2-Hydroxy-6-oxo-6-phenylhexa-2,4-dienoate + H2O <=> Benzoate + 2-Hydroxy-2,4-pentadienoate

Compounds
  H2O (C00001, H2O)
  Benzoate (C00180, C7H6O2)
  2-Hydroxy-2,4-pentadienoate (C00596, C5H6O3)
  2-Hydroxy-6-oxo-6-phenylhexa-2,4-dienoate (C01273, C12H10O4)

Substrate-product pairs
  2-Hydroxy-2,4-pentadienoate / 2-Hydroxy-6-oxo-6-phenylhexa-2,4-dienoate (RC00753)
  Benzoate / 2-Hydroxy-6-oxo-6-phenylhexa-2,4-dienoate (RC00757)

Pathways
  Dioxin degradation (map00621)
  Metabolic pathways (map01100)
  Microbial metabolism in diverse environments (map01120)
  Degradation of aromatic compounds (map01220)

Modules
  Biphenyl degradation, biphenyl => 2-oxopent-4-enoate + benzoate (M00543)

This reaction is 2,6-dioxo-6-phenylhexa-3-enoate benzoylhydrolase.
KEGG reaction R02606

Enzymes
  2,6-dioxo-6-phenylhexa-3-enoate hydrolase (EC 3.7.1.8)

Orthologs
  2,6-dioxo-6-phenylhexa-3-enoate hydrolase (bphD, K10222)

Cross-references
  RHEA: 17164
